# Melatonin receptor agonist
KEGG drug group DG01589

## Class
* Neuropsychiatric agent

## Members
* D08170  Melatonin (JAN)  <JP>
* D02689  Ramelteon (JAN/USAN/INN)  <JP/US>
* D09388  Tasimelteon (USAN/INN)  <US>
